# PFL_2191 regulon

Organism: Pseudomonas fluorescens Pf-5
Source: RegPrecise 3
Regulator type: Transcription factor
Size: 3 genes in 1 operons
Method: comparative genomics reconstruction; positions are relative to the first gene's start codon

Regulated operons:
Operon PF00583-PF02525-PF02627
  Site: TCATGGCCTAGT-(12)-TTTTGGCCCTGT-(2)-CTTAAGCCATTG at -91 (score 12.2)
  PF00583 (PFL_2190): GCN5-related N-acetyltransferase
  PF02525 (PFL_2189): FMN-dependent NADH-azoreductase
  PF02627 (PFL_2188): Carboxymuconolactone decarboxylase

Regulator family: GntR/MocR
Regulator locus tag: PFL_2191
Regulog: PFL_2191 - Pseudomonadaceae
